Ligand: catequentinib
Type: synthetic organic, approved drug

Targets:
- fibroblast growth factor receptor 1 [FGFR1] (inhibitor, inhibition, non-selective; pIC50 7.7; human)
- fms related receptor tyrosine kinase 1 [FLT1] (inhibitor, inhibition, non-selective; pIC50 8.4; human)
- fms related receptor tyrosine kinase 4 [FLT4] (inhibitor, inhibition, non-selective; pIC50 9.0; human)
- kinase insert domain receptor [KDR] (inhibitor, inhibition, non-selective; pIC50 7.3; human)